KRT78 (Homo sapiens): relations recorded in Comparative Toxicogenomics Database
This database curates links between chemicals and genes. Its gene-to-gene pairs are inferred by rule, often only because both genes are linked to the same chemical, so the cited papers may not show a direct effect.

KRT78 has its state changed by ABCG2 [PMID 23896426, 37660740]; CYP1A2 [PMID 12814970, 27156127]; CYP1B1 [PMID 15479032, 27156127]; ESR1 [PMID 23896426, 31689473]; GCLC [PMID 23896426]; MT1A [PMID 22995156, 23896426]; MT2A [PMID 20303360, 21328412, 23896426]; SLC11A2 [PMID 12388109, 22562489, 23896426, 28904291]; SLC22A6 [PMID 21244849, 27156127]; SLC39A14 [PMID 23896426, 28904291]; SLC39A8 [PMID 22345571, 23896426, 26102734, 34822840]; SLC47A1 [PMID 23896426, 27871888]; SLC47A2 [PMID 23896426, 27871888]; TNF [PMID 22345571, 23896426]; TRPM7 [PMID 23896426, 32080757]; TRPV5 [PMID 23896426, 23968883]; TRPV6 [PMID 21146870, 23896426, 23968883].
KRT78 is affected by 1-chloro-2,4-dinitrobenzene; 2,3,7,8-tetrachlorodibenzodioxine [PMID 23152189]; 4,4'-sulfonyldiphenol [PMID 31945527]; Arsenic [PMID 32525701]; CGP 52608 [PMID 28238834]; Lactic Acid [PMID 30851411]; N(alpha)-methyl-L-tryptophan [PMID 31054353]; aflatoxin B1 [PMID 27153756]; aristolochic acid A [PMID 33212167]; arsenite(3-) [PMID 23974009]; benzo[a]pyrene [PMID 22316170, 27901495]; beta-naphthoflavone [PMID 32151702]; cadmium atom; diazinon [PMID 22964155]; fonofos [PMID 22847954]; genistein [PMID 27156127]; hydroquinone [PMID 31256213]; parathion [PMID 22847954]; terbufos [PMID 22847954].
KRT78 is in a complex with ESR1; RORA.